MIBiG BGC0003318: Galenene

Organism: Variovorax boronicumulans (NCBI taxon 436515)
Biosynthetic class: terpene, Sesquiterpene (precursor FPP; synthases or cyclases T5MT-beta, VbTPS)
Locus: NZ_CP023284, positions 6507549-6519360. Evidence linking the locus to the compound: Heterologous expression [doi:10.1021/jacs.5c15311]
Annotation: completeness complete, quality questionable.

Compounds
- Galenene: C17H28, 232.2190 Da; SMILES C[C@@]1([C@@H]2CC)[C@]3(C)[C@@](C)(CC4)[C@@]2(C)[C@]4(C)[C@@]31C; structure evidence: NMR [doi:10.1021/jacs.5c15311]

Annotated genes
- WP_070063858.1: polyprenyl synthetase family protein
- VbTPS (WP_095747018.1): terpene synthase family protein
- VbMT-alpha (WP_240531226.1): Methyl Transferase alpha
- T5MT-beta (WP_095747014.1): T5 Methyl Transferase Group Beta

Enzyme order: VbMT-alpha->T5MT-beta-> VbTPS => gamma-PSPP ([H][C@]1(C)C(=C)[C@H](C)[C@@](C)(CC/C(C)=C/COP(=O)(O)OP(=O)(O)O)[C@@H]1C); alpha-PCPP ([H][C@]1(C)C(CC)=C(C)[C@@](C)(CC/C(C)=C/COP(=O)(O)OP(=O)(O)O)[C@@H]1C); Galenene (CC1([C@@H]2CC)[C@@]3(C)[C@@](C)(CC4)C2[C@]4(C)[C@]31C) [doi:10.1021/jacs.5c15311]

References: doi:10.1021/jacs.5c15311